Pathway: AMP biosynthesis via de novo pathway
Organism: Pyrococcus abyssi (strain GE5 / Orsay)

Class: Purine metabolism

Sub-pathway: AMP from IMP
Step 1 of 2: Adenylosuccinate synthetase, gene purA (PYRAB15950), UniProt Q9UYB3, EC 6.3.4.4
  IMP + L-aspartate + GTP = N(6)-(1,2-dicarboxyethyl)-AMP + GDP + phosphate + 2 H(+) [RHEA:15753]
  Cofactors: Mg(2+)
  Location: Cytoplasm
  Function: Plays an important role in the de novo pathway of purine nucleotide biosynthesis. Catalyzes the first committed step in the biosynthesis of AMP from IMP.
  Evidence for the pathway: by sequence model
Step 2 of 2: Adenylosuccinate lyase, gene purB (PYRAB12550), UniProt Q9UZ99, EC 4.3.2.2
  N(6)-(1,2-dicarboxyethyl)-AMP => fumarate + AMP [RHEA:16853]
  (2S)-2-[5-amino-1-(5-phospho-beta-D-ribosyl)imidazole-4-carboxamido]succinate => 5-amino-1-(5-phospho-beta-D-ribosyl)imidazole-4-carboxamide + fumarate [RHEA:23920]
